UMP biosynthesis via de novo pathway in Xanthomonas campestris pv. campestris (strain ATCC 33913 / DSM 3586 / NCPPB 528 / LMG 568 / P 25)

Class: Pyrimidine metabolism

Sub-pathway: (S)-dihydroorotate from bicarbonate
Step 1 of 3: Carbamoyl phosphate synthase small chain, gene carA (XCC1841), UniProt P58896, EC 6.3.5.5
  hydrogencarbonate + L-glutamine + 2 ATP + H2O = carbamoyl phosphate + L-glutamate + 2 ADP + phosphate + 2 H(+) [RHEA:18633]
  L-glutamine + H2O = L-glutamate + NH4(+) [RHEA:15889]
  Evidence for the pathway: by sequence model
Step 1 of 3: Carbamoyl phosphate synthase large chain, gene carB (XCC1843), UniProt P58943, EC 6.3.4.16, 6.3.5.5
  hydrogencarbonate + L-glutamine + 2 ATP + H2O = carbamoyl phosphate + L-glutamate + 2 ADP + phosphate + 2 H(+) [RHEA:18633]
  hydrogencarbonate + NH4(+) + 2 ATP = carbamoyl phosphate + 2 ADP + phosphate + 2 H(+) [RHEA:18029]
  Cofactors: Mg(2+), Mn(2+)
  Evidence for the pathway: by sequence model
Step 2 of 3: Aspartate carbamoyltransferase catalytic subunit, gene pyrB (XCC2746), UniProt Q8P767, EC 2.1.3.2
  carbamoyl phosphate + L-aspartate = N-carbamoyl-L-aspartate + phosphate + H(+) [RHEA:20013]
  Evidence for the pathway: by sequence model

Sub-pathway: orotate from (S)-dihydroorotate (quinone route)
Step 1 of 1: Dihydroorotate dehydrogenase (quinone), gene pyrD (XCC1788), UniProt Q8P9R0, EC 1.3.5.2
  (S)-dihydroorotate + a quinone = orotate + a quinol [RHEA:30187]
  Cofactors: FMN
  Location: Cell membrane; Peripheral membrane protein
  Evidence for the pathway: by sequence model

Sub-pathway: UMP from orotate
Step 1 of 2: Orotate phosphoribosyltransferase, gene pyrE (XCC3847), UniProt Q8P469, EC 2.4.2.10
  orotidine 5'-phosphate + diphosphate = orotate + 5-phospho-alpha-D-ribose 1-diphosphate [RHEA:10380]
  Cofactors: Mg(2+)
  Evidence for the pathway: by sequence model
Step 2 of 2: Orotidine 5'-phosphate decarboxylase, gene pyrF (XCC4134), UniProt Q8P3D7, EC 4.1.1.23
  orotidine 5'-phosphate + H(+) = UMP + CO2 [RHEA:11596]
  Evidence for the pathway: by sequence model
